D-alanine degradation in Salmonella schwarzengrund (strain CVM19633)

Class: Amino-acid degradation

Sub-pathway: NH(3) and pyruvate from D-alanine
Step 1 of 1: D-amino acid dehydrogenase, gene dadA (SeSA_A1945), UniProt B4TXX3, EC 1.4.99.-
  a D-alpha-amino acid + A + H2O = a 2-oxocarboxylate + AH2 + NH4(+) [RHEA:18125]
  Cofactors: FAD
